MNXR184376: reaction in the MetaNetX namespace

Reaction: PTSH-MONOMER + dihydroxyacetone phosphate = H(+) + dihydroxyacetone + N(pros)-phospho-L-histidine residue
Mass and charge balanced.
Compounds:
- PTSH-MONOMER (MNXM168937; seedM:cpd29532), C6H8N3O*2, charge 1, SMILES [*][NH2+][C@@H](CC1=CNC=N1)C([*])=O
- dihydroxyacetone phosphate (MNXM77; chebi:57642), C3H5O6P, charge -2, SMILES O=C(CO)COP(=O)([O-])[O-]
- H(+) (MNXM1; mnx:PROTON), H, charge 1, SMILES [H+]
- dihydroxyacetone (MNXM460; chebi:16016), C3H6O3, charge 0, SMILES O=C(CO)CO
- N(pros)-phospho-L-histidine residue (MNXM726468; chebi:64837), C6H6N3O4P*2, charge -2, SMILES [*]N[C@@H](CC1=CN=CN1P(=O)([O-])[O-])C([*])=O

The same reaction in each source database:
- ModelSEED rxn42033: Glycerone + PTSH-PHOSPHORYLATED = Glycerone-phosphate + PTSH-MONOMER
